Signaling pathway for GSSA via SCARB1 receptor from CD19+ lymphocyte
New Aspects Towards a Molecular Understanding of the Allicin Immunostimulatory Mechanism via Colec12, MARCO, and SCARB1 Receptors. Vlad Al. Toma, et al. Int J Mol Sci. 2019 Aug;20(15):3627. PMC6696194, F8

Signaling pathway for GSSA via SCARB1 receptor from CD19+ lymphocyte. According to related studies [,] as well as to KEGG databases, the signaling pathway of SCARB1 is based on tyrosine kinase LYC and SYC which activate PI3K-AKT signaling pathway as well as BLNK-MEK1/2-ERK-AP1 pathway and generate DNA transcription with posttranslational folding of IgA, IgG, and IgM. A cross-talk point between SCARB1 and BCR is the activation of PI3K as well as ERK []. was created using Premium BioRender software (license related code # 8D9372A0-000, Premium version, Toronto, ON, Canada) and KEGG databases.

Text mining of the figure suggests these Homo sapiens genes: BCR, LYN, SYK, BLNK
